Pathway: glycogen degradation
Organism: Shigella dysenteriae serotype 1 (strain Sd197)

Class: Glycan degradation

Member: Glycogen debranching enzyme, gene glgX (SDY_3577), UniProt Q32AV4, EC 3.2.1.196
  Hydrolysis of (1->6)-alpha-D-glucosidic linkages to branches with degrees of polymerization of three or four glucose residues in limit dextrin.
  Function: Removes maltotriose and maltotetraose chains that are attached by 1,6-alpha-linkage to the limit dextrin main chain, generating a debranched limit dextrin.
  Evidence for the pathway: by sequence model
